Curated chemical-gene interactions, Comparative Toxicogenomics Database
Organism: Rattus norvegicus

Interactions in context:
- the compound promotes the reaction [[2-aminofluorene co-treated with Diethylnitrosamine] results in increased expression of BAX protein] (PMID 20452335)
- the compound inhibits the reaction [[2-aminofluorene co-treated with Diethylnitrosamine] results in increased expression of BCL2 protein] (PMID 20452335)
- the compound inhibits the reaction [[2-aminofluorene co-treated with Diethylnitrosamine] results in increased expression of PCNA protein] (PMID 20452335)

Compound: zerumbone (MeSH C403304)
